# LYPLA2
Organism: Homo sapiens

Complexes listed under this subunit:
1. LYPLA2 x4 [PDB; PDB:6bje, PDB:5syn]